Leukotriene A4 biosynthesis in Mesocricetus auratus (Golden hamster)

Class: Lipid metabolism

Member: Polyunsaturated fatty acid 5-lipoxygenase, gene ALOX5, UniProt P51399, EC 1.13.11.-, 1.13.11.34
  (5Z,8Z,11Z,14Z)-eicosatetraenoate + O2 => leukotriene A4 + H2O [RHEA:32307]
  18-HEPE + O2 => (5S)-hydroperoxy-18-hydroxy-(7E,9E,11Z,14Z,16E)-eicosapentaenoate [RHEA:48860]
  (18R)-hydroxy-(5Z,8Z,11Z,14Z,16E)-eicosapentaenoate + O2 => (5S)-hydroperoxy-(18R)-hydroxy-(6E,8Z,11Z,14Z,16E)-eicosapentaenoate [RHEA:51968]
  (18S)-hydroxy-(5Z,8Z,11Z,14Z,16E)-eicosapentaenoate + O2 => (5S)-hydroperoxy-(18S)-hydroxy-(6E,8Z,11Z,14Z,16E)-eicosapentaenoate [RHEA:50204]
  (5S)-hydroperoxy-(18S)-hydroxy-(6E,8Z,11Z,14Z,16E)-eicosapentaenoate => (5S,6S)-epoxy-(18S)-hydroxy-(7E,9E,11Z,14Z,16E)-eicosapentaenoate + H2O [RHEA:39107]
  (5S)-hydroperoxy-(18R)-hydroxy-(6E,8Z,11Z,14Z,16E)-eicosapentaenoate => (5S,6S)-epoxy-(18R)-hydroxy-(7E,9E,11Z,14Z,16E)-eicosapentaenoate + H2O [RHEA:50268]
  (5S)-hydroperoxy-18-hydroxy-(7E,9E,11Z,14Z,16E)-eicosapentaenoate => (5S,6S)-epoxy-18-hydroxy-(7E,9E,11Z,14Z,16E)-eicosapentaenoate + H2O [RHEA:50844]
  (5Z,8Z,11Z,14Z)-eicosatetraenoate + O2 => (5S)-hydroperoxy-(6E,8Z,11Z,14Z)-eicosatetraenoate [RHEA:17485]
  (15S)-hydroxy-(5Z,8Z,11Z,13E)-eicosatetraenoate + O2 => (5S)-hydroperoxy-(15S)-hydroxy-(6E,8Z,11Z,13E)-eicosatetraenoate [RHEA:48624]
  (5S)-hydroperoxy-(6E,8Z,11Z,14Z)-eicosatetraenoate => leukotriene A4 + H2O [RHEA:17961]
  (5Z,8Z,11Z,14Z)-eicosatetraenoate + O2 => (8S)-hydroperoxy-(5Z,9E,11Z,14Z)-eicosatetraenoate [RHEA:38675]
  (5Z,8Z,11Z,14Z)-eicosatetraenoate + O2 => (12S)-hydroperoxy-(5Z,8Z,10E,14Z)-eicosatetraenoate [RHEA:10428]
  (5Z,8Z)-eicosadienoate + O2 = (5S)-hydroperoxy-(6E,8Z)-eicosadienoate [RHEA:62644]
  (12S)-hydroxy-(5Z,8Z,10E,14Z)-eicosatetraenoate + O2 = (5S)-hydroperoxy-(12S)-hydroxy-(6E,8Z,10E,14Z)-eicosatetraenoate [RHEA:62648]
  (5Z,8Z,11Z,14Z,17Z)-eicosapentaenoate + O2 => (5S)-hydroperoxy-(6E,8Z,11Z,14Z,17Z)-eicosapentaenoate [RHEA:62600]
  (4Z,7Z,10Z,13Z,16Z,19Z)-docosahexaenoate + O2 => (14S)-hydroperoxy-(4Z,7Z,10Z,12E,16Z,19Z)-docosahexaenoate [RHEA:41332]
  (4Z,7Z,10Z,13Z,16Z,19Z)-docosahexaenoate + O2 => (7S)-hydroperoxy-(4Z,8E,10Z,13Z,16Z,19Z)-docosahexaenoate [RHEA:64668]
  (4Z,7Z,10Z,13Z,16Z,19Z)-docosahexaenoate + O2 => (17S)-hydroperoxy-(4Z,7Z,10Z,13Z,15E,19Z)-docosahexaenoate [RHEA:50840]
  (5S)-hydroperoxy-(6E,8Z,11Z,14Z,17Z)-eicosapentaenoate => leukotriene A5 + H2O [RHEA:85591]
  Cofactors: Fe cation
  Location: Cytoplasm. Nucleus matrix. Nucleus membrane; Peripheral membrane protein. Cytoplasm, perinuclear region. Cytoplasm, cytosol. Nucleus envelope. Nucleus intermembrane space
  Function: Catalyzes the oxygenation of arachidonate to 5-hydroperoxyeicosatetraenoate (5-HPETE) followed by the dehydration to 5,6- epoxyeicosatetraenoate (Leukotriene A4/LTA4), the first two steps in the biosynthesis of leukotrienes, which are potent mediators of inflammation. Also catalyzes the oxygenation of arachidonate into 8-hydroperoxyicosatetraenoate (8-HPETE) and 12-hydroperoxyicosatetraenoate (12-HPETE). Displays lipoxin synthase activity being able to convert (15S)-HETE into a conjugate tetraene. Although arachidonate is the preferred substrate, this enzyme can also metabolize oxidized fatty acids derived from arachidonate such as (15S)-HETE, eicosapentaenoate (EPA) such as (18R)- and (18S)-HEPE or docosahexaenoate (DHA) which lead to the formation of specialized pro-resolving mediators (SPM) lipoxin and resolvins E and D respectively, therefore it participates in anti-inflammatory responses (By similarity). Oxidation of DHA directly inhibits endothelial cell proliferation and sprouting angiogenesis via peroxisome proliferator-activated receptor gamma (PPARgamma). It does not catalyze the oxygenation of linoleic acid and does not convert (5S)-HETE to lipoxin isomers. In addition to inflammatory processes, it participates in dendritic cell migration, wound healing through an antioxidant mechanism based on heme oxygenase-1 (HO-1) regulation expression, monocyte adhesion to the endothelium via ITGAM expression on monocytes. Moreover, it helps establish an adaptive humoral immunity by regulating primary resting B cells and follicular helper T cells and participates in the CD40-induced production of reactive oxygen species (ROS) after CD40 ligation in B cells through interaction with PIK3R1 that bridges ALOX5 with CD40. May also play a role in glucose homeostasis, regulation of insulin secretion and palmitic acid-induced insulin resistance via AMPK. Can regulate bone mineralization and fat cell differentiation increases in induced pluripotent stem cells (By similarity).
  Evidence for the pathway: by similarity
